Pdik1l: innate immunity interactions
Curated in InnateDB. Organism: Mus musculus.

- Pdik1l physically interacts with Stat3 (physical interaction; Pdik1l dna). chromatin immunoprecipitation assays, fibroblast, embryonic fibroblast cell line, PMID 18065416